Molecular mechanism of ferroptosis and its inhibitors
Programmed cell death inhibitors: a new hope for cancer therapy?. Yuting Zhong, et al. World J Surg Oncol. 2026;24(NA). PMC12990604, F3

Molecular mechanism of ferroptosis and its inhibitors. Ferroptosis is initiated by the peroxidation of PUFA-containing phospholipids in membranes, facilitated by ACSL4-mediated PUFA incorporation and amplified by excess labile iron via the Fenton reaction. Cellular defense relies on two key systems: the canonical GPX4-GSH axis, which detoxifies lipid hydroperoxides, and the parallel FSP1-CoQ10-CoQ10H₂ axis, which functions as a GSH-independent radical-trapping antioxidant pathway. As a compensatory response to oxidative stress, the Nrf2 pathway can be activated to upregulate downstream antioxidant genes (e.g., HO-1 and SLC7A11). Ferroptosis inhibitors include AS-252,424, TEMPO, artemisinin, and ferrostatin-1. Abbreviation: CoQ10: Coenzyme Q10, DFP: Deferiprone, GPX4: Glutathione Peroxidase 4, GSH: Glutathione, HO-1: Heme Oxygenase-1, Nrf2: Nuclear Factor Erythroid 2-related Factor 2, PUFA: Polyunsaturated Fatty Acid, ROS: Reactive Oxygen Species, SLC7A11: Solute Carrier Family 7 Member 11, TEMPO: 2,2,6,6-tetramethylpiperidine-1-oxyl

Text mining of the figure suggests these Homo sapiens genes: ACSL4, GPX4, SLC7A11
